iHN637: Glyoxylate and dicarboxylate metabolism
Organism: Clostridium ljungdahlii DSM 13528
4 reactions and 11 genes.

reaction | equation | compartment | EC | gene rule | PMID
DDPGA: 2-dehydro-3-deoxy-phosphogluconate aldolase | 4 Hydroxy 2 oxoglutarate <-> Glyoxylate + Pyruvate | cytosol | 4.1.3.16, 4.1.3.42 | CLJU_RS05705 or CLJU_RS06680 | -
TRSARr: Tartronate semialdehyde reductase | 2-Hydroxy-3-oxopropanoate + H+ + Nicotinamide adenine dinucleotide - reduced <-> (R)-Glycerate + Nicotinamide adenine dinucleotide | cytosol | 1.1.1.60 | garR or garR | -
GLYCK: Glycerate kinase | ATP + (R)-Glycerate -> 3-Phospho-D-glycerate + ADP + H+ | cytosol | 2.7.1.31 | CLJU_RS13885 or CLJU_RS18905 | -
PGCD: Phosphoglycerate dehydrogenase | 3-Phospho-D-glycerate + Nicotinamide adenine dinucleotide -> 3-Phosphohydroxypyruvate + H+ + Nicotinamide adenine dinucleotide - reduced | cytosol | 1.1.1.95 | CLJU_RS16155 or CLJU_RS00470 or CLJU_RS01885 or CLJU_RS05680 or CLJU_RS05700 or CLJU_RS15095 | -